Pathway figure: Design and strategy of TAR-based cloning and expression
Paper: Direct cloning and refactoring of a silent lipopeptide biosynthetic gene cluster yields the antibiotic taromycin A. Kazuya Yamanaka, et al. Proc Natl Acad Sci U S A. 2014 Feb 4;111(5):1957-1962. PMC3918841, F1

Caption: Design and strategy of TAR-based cloning and expression. (A) Physical map of the gene cluster capture vector pCAP01. The vector consists of three elements that allow direct cloning and manipulation of pathways in yeast (blue), maintenance and manipulation in E. coli (green), and chromosomal integration and expression of cloned pathways in heterologous actinobacteria (red). For the construction of a pathway-specific capture vector, homology arms corresponding to both ends of the pathway are introduced into the capture arm cloning sites. (B) The procedure for TAR-based natural product discovery involves three steps. In step 1, transformation-associated recombination in yeast involves homologous recombination between the linearized pathway specific capture vector and cointroduced genomic DNA fragments to yield a circular construct that can be grown on selective media. In step 2, the cloned pathway can be manipulated using either in vivo yeast recombination or E. coli-based genetic manipulations, such as λ-Red recombination. Finally, in step 3, through conjugal DNA transfer from E. coli, the cloned and manipulated pathway is integrated into the chromosome of an actinomycete host strain for small-molecule expression studies.
